Pathway figure: Recent Findings on Thymoquinone and Its Applications as a Nanocarrier for the Treatment of Cancer and Rheumatoid Arthritis
Paper: Recent Findings on Thymoquinone and Its Applications as a Nanocarrier for the Treatment of Cancer and Rheumatoid Arthritis. Ravi Raj Pal, et al. Pharmaceutics. 2021 Jun;13(6):775. PMC8224699, F2
Candidate Homo sapiens genes, from OCR of the figure and alias matching: EN1, EN2, CAT
Candidate Mus musculus genes, from OCR of the figure and alias matching: oh, En1, En2, H2, H20, Cat

Caption: Enzymatic catalytic pathway of TQ under physiological conditions.
